3-hydroxyacyl-[acyl-carrier-protein] dehydratase ((3R)-hydroxymyristoyl-[acyl-carrier-protein] dehydratase, fabZ, UniProt P0A6Q6)

Organism: Escherichia coli K-12
EC: 4.2.1.59

Function:
Involved in hydro-lyase activity. Involved in saturated fatty acids biosynthesis.

Reactions catalysed:
3-Hydroxyglutaryl-[acp] methyl ester  => Water + Enoylglutaryl-[acp] methyl ester 
3-Hydroxypimeloyl-[acp] methyl ester  => an enoylpimeloyl-[acp] methyl ester + Water
a 3R-hydroxy cis Δ7-tetradecenoyl-[acp] => Water +  trans-Δ3-cis-Δ7-tetradecenoyl-[acp]
3R-hydroxy cis Δ9-hexadecenoyl-[acp]  => Water + trans-Δ3-cis-Δ9-hexadecenoyl-[acp]
(R)-3-hydroxy-cis-vaccenoyl-[acp]  => Water + cis-vaccen-2-enoyl-[acp] 
(3R)-3-Hydroxyacyl-[acyl-carrier protein]  => Water +  trans-2-enoyl-[acyl-carrier protein]
(R)-3-hydroxybutanoyl-[acp] => Water + crotonyl-[acp] 
(R)-3-hydroxyhexanoyl-[acp]  => Water + trans hex-2-enoyl-[acp]
an (R)-3-hydroxydecanoyl-[acp]  => Water + a trans-Δ2-decenoyl-[acp] 
(R)-3-hydroxydodecanoyl-[acp]  => Water + trans dodec-2-enoyl-[acp]
(R)-3-hydroxypalmitoyl-[acp]  => Water +  trans hexadecenoyl-[acp]
a 3R-hydroxyglutaryl-[acp] methyl ester => Water + Enoylglutaryl-[acp] methyl ester